A drug

Properties:
Formula: C23H24N6O5S2
Exact mass: 528.1250
Mol weight: 528.61

Efficacy:
Antibacterial, Cell wall biosynthesis inhibitor

Targets:
penicillin binding protein

Pathways of the targets:
Peptidoglycan biosynthesis (ko00550)

Class:
Antibacterial
DG01710  beta-Lactam antibiotic
DG01714  Cephalosporin skeleton group
DG01488  Cephem
DG01804  Oxyimino beta-lactam

Name of this drug: Cefquinome (INN)
KEGG drug D07652
Also called: Cobactan [veterinary] (TN)

Classification:
Drug groups > Antibacterial > DG01710  beta-Lactam antibiotic > DG01714  Cephalosporin skeleton group > DG01488  Cephem > DG01433  Cefquinome
Drug groups > Antibacterial > DG01804  Oxyimino beta-lactam > DG01433  Cefquinome
Antimicrobials > Antibacterials > Cell wall biosynthesis inhibitor, beta-lactam > Other cephalosporin

Comment:
Cephalosporins
Chemical structure group: DG01433

Cross-references:
CAS: 84957-30-2
PubChem: 51091956
LigandBox: D07652
